4,5,6,7-tetrachlorophthalide
Homo sapiens, Comparative Toxicogenomics Database, MeSH C531056

4,5,6,7-tetrachlorophthalide results in increased activity of protein:
- NR1I3 (PMID 28927721)
